HOXD4: innate immunity interactions
Curated in InnateDB. Organism: Homo sapiens.

- HOXD4 interacts with CREB1 (physical association; HOXD4 dna). chromatin immunoprecipitation array, lymphocyte, chronic myeloid leukemia cell line, PMID 18160048
- HOXD4 physically interacts with Crebbp (physical interaction). pull down, PMID 11585930
- LYL1 interacts with HOXD4 (physical association; HOXD4 dna). chromatin immunoprecipitation array, lymphocyte, chronic myeloid leukemia cell line, PMID 18160048